Pathway: peptidoglycan biosynthesis
Organism: Anaplasma marginale (strain St. Maries)

Class: Cell wall biogenesis

Member: D-alanine--D-alanine ligase, gene ddl (AM205), UniProt Q5PBK2, EC 6.3.2.4
  2 D-alanine + ATP = D-alanyl-D-alanine + ADP + phosphate + H(+) [RHEA:11224]
  Cofactors: Mg(2+), Mn(2+)
  Location: Cytoplasm
  Function: Cell wall formation.
  Evidence for the pathway: by sequence model
Member: Phospho-N-acetylmuramoyl-pentapeptide-transferase, gene mraY (AM1207), UniProt Q5P9K3, EC 2.7.8.13
  UDP-N-acetyl-alpha-D-muramoyl-L-alanyl-gamma-D-glutamyl-meso-2,6-diaminopimeloyl-D-alanyl-D-alanine + di-trans,octa-cis-undecaprenyl phosphate = di-trans,octa-cis-undecaprenyl diphospho-N-acetyl-alpha-D-muramoyl-L-alanyl-D-glutamyl-meso-2,6-diaminopimeloyl-D-alanyl-D-alanine + UMP [RHEA:28386]
  Cofactors: Mg(2+)
  Location: Cell inner membrane; Multi-pass membrane protein
  Function: Catalyzes the initial step of the lipid cycle reactions in the biosynthesis of the cell wall peptidoglycan: transfers peptidoglycan precursor phospho-MurNAc-pentapeptide from UDP-MurNAc-pentapeptide onto the lipid carrier undecaprenyl phosphate, yielding undecaprenyl-pyrophosphoryl-MurNAc-pentapeptide, known as lipid I.
  Evidence for the pathway: by sequence model
Member: UDP-N-acetylglucosamine 1-carboxyvinyltransferase, gene murA (AM145), UniProt Q5PBP4, EC 2.5.1.7
  phosphoenolpyruvate + UDP-N-acetyl-alpha-D-glucosamine = UDP-N-acetyl-3-O-(1-carboxyvinyl)-alpha-D-glucosamine + phosphate [RHEA:18681]
  Location: Cytoplasm
  Evidence for the pathway: by sequence model
Member: UDP-N-acetylenolpyruvoylglucosamine reductase, gene murB (AM701), UniProt Q5PAK9, EC 1.3.1.98
  UDP-N-acetyl-alpha-D-muramate + NADP(+) = UDP-N-acetyl-3-O-(1-carboxyvinyl)-alpha-D-glucosamine + NADPH + H(+) [RHEA:12248]
  Cofactors: FAD
  Location: Cytoplasm
  Function: Cell wall formation.
  Evidence for the pathway: by sequence model
Member: UDP-N-acetylmuramoylalanine--D-glutamate ligase, gene murD (AM243), UniProt Q5PBH9, EC 6.3.2.9
  UDP-N-acetyl-alpha-D-muramoyl-L-alanine + D-glutamate + ATP = UDP-N-acetyl-alpha-D-muramoyl-L-alanyl-D-glutamate + ADP + phosphate + H(+) [RHEA:16429]
  Location: Cytoplasm
  Function: Cell wall formation. Catalyzes the addition of glutamate to the nucleotide precursor UDP-N-acetylmuramoyl-L-alanine (UMA).
  Evidence for the pathway: by sequence model
Member: UDP-N-acetylmuramoyl-L-alanyl-D-glutamate--2,6-diaminopimelate ligase, gene murE (AM282), UniProt Q5PBF1, EC 6.3.2.13
  UDP-N-acetyl-alpha-D-muramoyl-L-alanyl-D-glutamate + meso-2,6-diaminopimelate + ATP = UDP-N-acetyl-alpha-D-muramoyl-L-alanyl-gamma-D-glutamyl-meso-2,6-diaminopimelate + ADP + phosphate + H(+) [RHEA:23676]
  Cofactors: Mg(2+)
  Location: Cytoplasm
  Evidence for the pathway: by sequence model
Member: UDP-N-acetylglucosamine--N-acetylmuramyl-(pentapeptide) pyrophosphoryl-undecaprenol N-acetylglucosamine transferase, gene murG (AM471), UniProt Q5PB22, EC 2.4.1.227
  di-trans,octa-cis-undecaprenyl diphospho-N-acetyl-alpha-D-muramoyl-L-alanyl-D-glutamyl-meso-2,6-diaminopimeloyl-D-alanyl-D-alanine + UDP-N-acetyl-alpha-D-glucosamine = di-trans,octa-cis-undecaprenyl diphospho-[N-acetyl-alpha-D-glucosaminyl-(1->4)]-N-acetyl-alpha-D-muramoyl-L-alanyl-D-glutamyl-meso-2,6-diaminopimeloyl-D-alanyl-D-alanine + UDP + H(+) [RHEA:31227]
  Location: Cell inner membrane; Peripheral membrane protein; Cytoplasmic side
  Evidence for the pathway: by sequence model
